A drug

[Properties]
Formula: C35H33FN6O3
Exact mass: 604.2598
Mol weight: 604.67

[Efficacy]
Antineoplastic, Topoisomerase II inhibitor

[Targets]
TOP2

[Class]
Antineoplastic
DG01529  Topoisomerase inhibitor
DG01527  Topoisomerase II inhibitor

This drug is Quarfloxin (USAN).
KEGG drug D08981

[Classification]
Drug groups > Antineoplastic > DG01529  Topoisomerase inhibitor > DG01527  Topoisomerase II inhibitor
Target-based classification of drugs > Enzymes > Isomerases (EC5) > DNA topoisomerase > TOP2

[Cross-references]
CAS: 865311-47-3
PubChem: 96025664
LigandBox: D08981
